probable major facilitator superfamily (MFS) transporter probable MFS transporter (PA0458); also called yieO

Organism: Pseudomonas aeruginosa PAO1
Location: Cytoplasmic Membrane
General function: transport, transmembrane transport

Gene Ontology
Component: integral component of membrane
Process: transport; transmembrane transport